SLC29A3 (Homo sapiens): relations recorded in Recon X
Pathway Commons derived these pairs by rule from the database's reactions. Any PMIDs belong to those reactions, and may not test the pair.

SLC29A3 catalyses a step that follows the step catalysed by ACP2 [PMID 2925670, 12838422, 15701636]; ADA [PMID 2925670, 12381379, 12838422, 15016824, 15701636]; AHCY [PMID 2596825, 2925670, 12590576, 12838422, 15701636]; AHCYL2 [PMID 2925670, 12838422, 15701636]; CDA [PMID 2925670, 7923172, 8001985, 8422236, 12838422, 14744791 and 2 more]; FASN [PMID 1550832, 2925670, 8438778, 12838422, 15701636]; HMGCR [PMID 2925670, 9923963, 11306702, 12838422, 15701636]; MTAP [PMID 2543672, 2925670, 3091600, 12838422, 15701636, 16000004]; NT5C [PMID 2925670, 4291247, 12838422, 15701636]; NT5C2 [PMID 2925670, 8450671, 11133996, 12838422, 15701636]; NT5C3A [PMID 2925670, 11795870, 12838422, 15701636]; PNP [PMID 2925670, 6087295, 9305963, 12838422, 14706628, 15701636]; SLC28A2 [PMID 2925670, 12838422, 12856181, 15701636]; SLC28A3 [PMID 2925670, 12838422, 12856181, 15701636]; SLC29A1 [PMID 2925670, 9693094, 10722669, 12838422, 14607828, 15701636]; SLC29A2 [PMID 2925670, 9693094, 10722669, 12006583, 12838422, 15701636]; TYMP [PMID 718961, 2925670, 7028324, 9693094, 12838422, 15701636]; UPP2 [PMID 2925670, 7488099, 11278417, 12084455, 12838422, 12849978 and 1 more].
SLC29A3 catalyses a step that precedes the step catalysed by ADA [PMID 2925670, 12381379, 12838422, 15016824, 15701636]; ADK [PMID 2925670, 12838422, 15701636]; AHCY [PMID 2596825, 2925670, 12590576, 12838422, 15701636]; APRT [PMID 2925670, 12838422, 14674717, 15196008, 15701636]; CDA [PMID 2925670, 7923172, 8001985, 8422236, 12838422, 14744791 and 2 more]; FASN [PMID 1550832, 2925670, 8438778, 12838422, 15701636]; HMGCR [PMID 2925670, 9923963, 11306702, 12838422, 15701636]; HPRT1 [PMID 2925670, 3008106, 6853490, 12838422, 15701636]; PNP [PMID 2925670, 6087295, 9305963, 12838422, 14706628, 15701636]; SLC29A1 [PMID 2925670, 10722669, 12838422, 14607828, 15701636]; SLC29A2 [PMID 2925670, 10722669, 12006583, 12838422, 15701636]; TK1 [PMID 2925670, 12838422, 15701636]; TK2 [PMID 2925670, 12838422, 15701636]; TYMP [PMID 718961, 2925670, 7028324, 9693094, 12838422, 15701636]; UCK1 [PMID 2925670, 8812458, 11306702, 12199906, 12838422, 15701636]; UCK2 [PMID 2925670, 8812458, 11306702, 12199906, 12838422, 15701636]; UPP2 [PMID 2925670, 7488099, 11278417, 12084455, 12838422, 12849978 and 1 more].
SLC29A3 controls transport of the chemical adenine [PMID 2925670, 12838422, 15701636, 18940313]; adenosine [PMID 2925670, 12838422, 15701636, 18940313]; cytidine [PMID 2925670, 12838422, 15701636, 18940313]; guanosine [PMID 2925670, 12838422, 15701636, 18940313]; hypoxanthine [PMID 2925670, 12838422, 15701636]; inosine [PMID 2925670, 12838422, 15701636, 18940313]; thymidine [PMID 2925670, 12838422, 15701636, 18940313]; uridine [PMID 2925670, 12838422, 15701636, 18940313].